MNXR167051: reaction in the MetaNetX namespace

Reaction: 3-hydroxyisoheptadecanoyl-CoA + NADP(+) = H(+) + NADPH + 3-oxoisoheptadecanoyl-CoA
Mass and charge balanced.
Compounds:
- 3-hydroxyisoheptadecanoyl-CoA (MNXM101839; chebi:71446), C38H64N7O18P3S, charge -4, SMILES CC(C)CCCCCCCCCCCC(O)CC(=O)SCCNC(=O)CCNC(=O)[C@H](O)C(C)(C)COP(=O)([O-])OP(=O)([O-])OC[C@H]1O[C@@H](N2C=NC3=C2N=CN=C3N)[C@H](O)[C@@H]1OP(=O)([O-])[O-]
- NADP(+) (MNXM5; chebi:58349), C21H25N7O17P3, charge -3, SMILES NC(=O)C1=CC=C[N+]([C@@H]2O[C@H](COP(=O)([O-])OP(=O)([O-])OC[C@H]3O[C@@H](N4C=NC5=C4N=CN=C5N)[C@H](OP(=O)([O-])[O-])[C@@H]3O)[C@@H](O)[C@H]2O)=C1
- H(+) (MNXM1; mnx:PROTON), H, charge 1, SMILES [H+]
- NADPH (MNXM738702; chebi:57783), C21H26N7O17P3, charge -4, SMILES NC(=O)C1=CN([C@@H]2O[C@H](COP(=O)([O-])OP(=O)([O-])OC[C@H]3O[C@@H](N4C=NC5=C4N=CN=C5N)[C@H](OP(=O)([O-])[O-])[C@@H]3O)[C@@H](O)[C@H]2O)C=CC1
- 3-oxoisoheptadecanoyl-CoA (MNXM97193; chebi:71445), C38H62N7O18P3S, charge -4, SMILES CC(C)CCCCCCCCCCCC(=O)CC(=O)SCCNC(=O)CCNC(=O)[C@H](O)C(C)(C)COP(=O)([O-])OP(=O)([O-])OC[C@H]1O[C@@H](N2C=NC3=C2N=CN=C3N)[C@H](O)[C@@H]1OP(=O)([O-])[O-]

The same reaction in each source database:
- Rhea 35311: 3-hydroxyisoheptadecanoyl-CoA + NADP(+) = 3-oxoisoheptadecanoyl-CoA + NADPH + H(+)
